MNXR201541: reaction in the MetaNetX namespace

Reaction: PMF (MNXM01) [side 1] + Na(+) (MNXM27) [side 2] + L-glutamine (MNXM37) [side 2] = PMF (MNXM01) [side 2] + Na(+) (MNXM27) [side 1] + L-glutamine (MNXM37) [side 1]
Mass and charge balanced. Transport between compartments.

The same reaction in each source database:
- Rhea 71127: L-glutamine(out) + Na(+)(out) + H(+)(in) = L-glutamine(in) + Na(+)(in) + H(+)(out)
